F2 (MGI:MGI:88380)
Organism: Mus musculus
Type: Gene Ontology causal activity model

Annotated activities:
- F2 acts causally upstream of or within positive regulation of phosphatidylinositol 3-kinase/protein kinase B signal transduction [PMID 18398001]
- F2 acts causally upstream of or within positive regulation of cell population proliferation [PMID 18398001]
- F2 acts causally upstream of or within platelet activation [PMID 17380206]
- F2 acts causally upstream of or within thrombin-activated receptor signaling pathway [PMID 18398001]
- F2 acts causally upstream of or within regulation of cell shape [PMID 18398001]
- F2 acts causally upstream of or within positive regulation of cell growth [PMID 18398001]
- F2 acts causally upstream of or within regulation of gene expression [PMID 16720835]
- F2 has peptidase activity [PMID 18305483]
- F2 has protein binding; input Serpinb6a [PMID 7608171]
- F2 has serine-type endopeptidase activity; input F2; occurs in vibrissa follicle [PMID 18398001]